Relations of Homo sapiens NUP98 in PhosphoSitePlus, through Pathway Commons

NUP98 has its phosphorylation controlled by CDK1 [PMID 17698605, 21335236]; CDK2 [PMID 16964243, 17081983, 18220336, 18669648, 18707149, 18847512 and 42 more]; NEK6 [PMID 12589057, 21335236].
NUP98 has its state changed by CDK1 [PMID 17698605, 21335236, 21878504, 21987589].